Chorismate biosynthesis in Coxiella burnetii (strain Dugway 5J108-111)

Class: Metabolic intermediate biosynthesis

Sub-pathway: chorismate from D-erythrose 4-phosphate and phosphoenolpyruvate
Step 2 of 7: 3-dehydroquinate synthase, gene aroB (CBUD_0125), UniProt A9KBB1, EC 4.2.3.4
  7-phospho-2-dehydro-3-deoxy-D-arabino-heptonate = 3-dehydroquinate + phosphate [RHEA:21968]
  Cofactors: Co(2+), Zn(2+), NAD(+)
  Location: Cytoplasm
  Evidence for the pathway: by sequence model
Step 3 of 7: 3-dehydroquinate dehydratase, gene aroD (CBUD_2171), UniProt A9KDC5, EC 4.2.1.10
  3-dehydroquinate = 3-dehydroshikimate + H2O [RHEA:21096]
  Evidence for the pathway: by sequence model
Step 4 of 7: Shikimate dehydrogenase (NADP(+)), gene aroE (CBUD_0135), UniProt A9KBC1, EC 1.1.1.25
  shikimate + NADP(+) = 3-dehydroshikimate + NADPH + H(+) [RHEA:17737]
  Evidence for the pathway: by sequence model
Step 5 of 7: Shikimate kinase, gene aroK (CBUD_0124), UniProt A9KBB0, EC 2.7.1.71
  shikimate + ATP = 3-phosphoshikimate + ADP + H(+) [RHEA:13121]
  Cofactors: Mg(2+)
  Location: Cytoplasm
  Function: Catalyzes the specific phosphorylation of the 3-hydroxyl group of shikimic acid using ATP as a cosubstrate.
  Evidence for the pathway: by sequence model
Step 6 of 7: 3-phosphoshikimate 1-carboxyvinyltransferase, gene aroA (CBUD_1537), UniProt A9KCT5, EC 2.5.1.19
  3-phosphoshikimate + phosphoenolpyruvate => 5-O-(1-carboxyvinyl)-3-phosphoshikimate + phosphate [RHEA:21256]
  Location: Cytoplasm
  Evidence for the pathway: by sequence model
